Complex: Intraflagellar transport complex B
Organism: Mammalia
Source: CORUM 5.0

Subunits:
1. Cluap1
2. IFT172
3. IFT20
4. IFT22
5. IFT25
6. IFT27
7. IFT46
8. IFT52
9. IFT56
10. IFT57
11. IFT70B
12. IFT74
13. IFT80
14. IFT81
15. IFT88
16. TRAF3IP1